CABP2
Organism: Homo sapiens
Identifier: Q9NPB3
Protein name: Calcium-binding protein 2

Regulation collected from pathway and interaction resources:
1. CAMK2G (Calcium/calmodulin-dependent protein kinase type II subunit gamma) acts on CABP2 [HPRD, PhosphoPoint; PMID 10625670, 11108966]
2. NMT1 (Glycylpeptide N-tetradecanoyltransferase 1) acts on CABP2 [HPRD, HPRD-phos; PMID 10625670]
3. Myristoylation at Gly2 by NMT1 [HPRD; PMID 10625670]

Intercellular roles and location: intracellular, plasma membrane